RFTN1 (raftlin, lipid raft linker 1)
Signalling relations curated in SPIKE. Organism: Homo sapiens.

Upstream: MYC inhibits (-) RFTN1 by transcription regulation. MYC putative target genes [Zeller 2006, PMID 17093053]